Regulon: FMN regulon
Species: Streptococcus pneumoniae TIGR4
Database: RegPrecise 3
Biological process: Riboflavin biosynthesis
Effector: Flavin mononucleotide
Regulator family: RF00050
Regulog: FMN - Streptococcaceae
Regulator type: RNA regulatory element
Size: 6 genes in 2 operons
Method: comparative genomics reconstruction; positions are relative to the first gene's start codon

Regulated operons:
Operon ribU-SP_0489
  Element: CTTCTCTTTAAAGAA... at -249 (score 52)
  ribU (SP_0488): Substrate-specific component RibU of riboflavin ECF transporter
  SP_0489: Membrane-associated phospholipid phosphatase
Operon ribD-ribE-ribBA-ribH
  Element: TAACTATCTTCAGGG... at -249 (score 123.7)
  ribD (SP_0178): Diaminohydroxyphosphoribosylaminopyrimidine deaminase (EC 3.5.4.26) / 5-amino-6-(5-phosphoribosylamino)uracil reductase (EC 1.1.1.193)
  ribE (SP_0177): Riboflavin synthase alpha chain (EC 2.5.1.9)
  ribBA (SP_0176): 3,4-dihydroxy-2-butanone 4-phosphate synthase / GTP cyclohydrolase II (EC 3.5.4.25)
  ribH (SP_0175): 6,7-dimethyl-8-ribityllumazine synthase (EC 2.5.1.9)
